Pathway figure: Pathway depicting the enzymatic conversion of biomass to hydrogen and CO2
Paper: High-yield hydrogen production from biomass by in vitro metabolic engineering: Mixed sugars coutilization and kinetic modeling. Joseph A. Rollin, et al. Proc Natl Acad Sci U S A. 2015 Apr 21;112(16):4964-4969. PMC4413329, F1

Caption: Pathway depicting the enzymatic conversion of biomass to hydrogen and CO2. Full names of enzymes used are polyphosphate glucokinase (PPGK), xylose isomerase (XI), xylulokinase (XK), glucose 6-phosphate dehydrogenase (G6PDH), 6-phosphogluconate dehydrogenase (6PGDH), ribose 5-phosphate isomerase (R5PI), ribulose 5-phosphate epimerase (Ru5PE), transketolase (TK), transaldolase (TAL), triose phosphate isomerase (TIM), aldolase (ALD), fructose 1,6-bisphosphate (FBP), phosphoglucose isomerase (PGI), hydrogenase (H2ase), and Cellic Ctec2 cellulase (Ctec2). Details of the reactions are included in .
